Organism: Homo sapiens

Receptors in cell-cell communication lists:
GRM1 (Metabotropic glutamate receptor 1): listed by NicheNet v1; predicted
SEC63 (Translocation protein SEC63 homolog): listed by NicheNet v1; predicted

Ligand: MANF
Protein name: Mesencephalic astrocyte-derived neurotrophic factor